OR1A1: pathway-derived functional interactions
Reactome functional interaction network. Organism: Homo sapiens.

OR1A1 is functionally linked, without direction, to [same complex, shared input] GNAL, GNB1, GNG13.